TCEB2: innate immunity interactions
Curated in InnateDB. Organism: Homo sapiens.

- CUL3 interacts with TCEB2 (physical association). affinity chromatography technology, PMID 21145461; anti tag coimmunoprecipitation, epithelial cell, embryonic kidney cell line, PMID 21145461
- CUL5 interacts with TCEB2 (physical association). affinity chromatography technology, PMID 21119685; affinity chromatography technology, PMID 21145461; affinity chromatography technology, PMID 17351129; affinity chromatography technology, PMID 15574593; affinity chromatography technology, PMID 16530799; affinity chromatography technology, PMID 14564014; anti tag coimmunoprecipitation, epithelial cell, embryonic kidney cell line, PMID 21145461; affinity chromatography technology, PMID 24076655; pull down, PMID 24402281
- Complex of 3 interactors (physical association). x-ray crystallography, PMID 17997974
- Complex of 3 interactors (physical interaction). anti tag coimmunoprecipitation, fibroblast, kidney, PMID 15590694
- Complex of 4 interactors (physical interaction). gst pull down, PMID 17936701
- LRR1 physically interacts with TCEB2 (physical interaction). anti tag coimmunoprecipitation, kidney cell line, PMID 15601820
- RAB40C physically interacts with TCEB2 (physical interaction). anti tag coimmunoprecipitation, kidney cell line, PMID 15601820
- TCEB2 interacts with NEDD8 (physical association). affinity chromatography technology, PMID 21145461; affinity chromatography technology, PMID 16503656; affinity chromatography technology, PMID 18247557; anti tag coimmunoprecipitation, epithelial cell, embryonic kidney cell line, PMID 21145461
- TCEB2 physically interacts with FEM1B (physical interaction). anti tag coimmunoprecipitation, kidney cell line, PMID 15601820
- TCEB2 physically interacts with LRRC41 (physical interaction). anti tag coimmunoprecipitation, kidney cell line, PMID 15601820
- TCEB2 physically interacts with SOCS3 (physical interaction). anti tag coimmunoprecipitation, kidney cell line, PMID 15601820
- TCEB2 physically interacts with SPSB1 (physical interaction). anti tag coimmunoprecipitation, kidney cell line, PMID 15601820
- TCEB2 physically interacts with SPSB2 (physical interaction). anti tag coimmunoprecipitation, kidney cell line, PMID 15601820
- TCEB2 physically interacts with Socs1 (physical interaction). anti tag coimmunoprecipitation, epithelial cell, liver cancer cell, PMID 9869640; pull down, PMID 19385048
- TCEB2 physically interacts with WSB1 (physical interaction). anti tag coimmunoprecipitation, kidney cell line, PMID 15601820
- VHL physically interacts with TCEB2 (physical interaction). anti tag coimmunoprecipitation, kidney cell line, PMID 15601820; pull down, PMID 10587522; x-ray crystallography, PMID 12004076; x-ray crystallography, PMID 12050673; pull down, PMID 9122164; two hybrid, PMID 17986458; pull down, PMID 7660130; two hybrid, PMID 10449727